Radiation-induced effects on pathways related to mitochondria in cardiac cells
The Role of Mitochondrial Dysfunction in Radiation-Induced Heart Disease: From Bench to Bedside. Katie Livingston, et al. Front Cardiovasc Med. 2020;7:20. PMC7047199, F1

Schematic of radiation-induced effects on pathways related to mitochondria in cardiac cells. Radiation therapy (RT) directly modifies mitochondrial DNA, as seen most notably with the common deletion mutation. RT also indirectly modifies mitochondrial dysfunction by production of reactive oxygen species (ROS), leading to a disruption in the electron transport chain and increased levels of 4-HNE and increased production of antioxidant enzymes via Nrf2. Manganese superoxide dismutase (MnSOD) decreases ROS concentrations by converting superoxide () to hydrogen peroxide (H2O2). RT decreases fatty acid energy production via activation of ERK/MAP kinase pathway, which inhibits PPAR-α. RT causes activation of Bax and release of cytochrome c, initiating the intrinsic pathway of apoptosis.

Possible Homo sapiens genes, matched automatically to the figure's text: GSTA4, BAX, PPARA, KEAP1, PGAM5
